Pathway: glycine biosynthesis
Organism: Thermotoga maritima (strain ATCC 43589 / DSM 3109 / JCM 10099 / NBRC 100826 / MSB8)

Class: Amino-acid biosynthesis

Sub-pathway: glycine from L-serine
Step 1 of 1: Serine hydroxymethyltransferase, gene glyA (TM_0720), UniProt Q9WZH9, EC 2.1.2.1
  (6R)-5,10-methylene-5,6,7,8-tetrahydrofolate + glycine + H2O = (6S)-5,6,7,8-tetrahydrofolate + L-serine [RHEA:15481]
  Cofactors: pyridoxal 5'-phosphate
  Location: Cytoplasm
  Evidence for the pathway: by sequence model
